Pathway: ADP-L-glycero-beta-D-manno-heptose biosynthesis
Organism: Burkholderia mallei (strain NCTC 10247)

Class: Nucleotide-sugar biosynthesis

Sub-pathway: ADP-L-glycero-beta-D-manno-heptose from D-glycero-beta-D-manno-heptose 7-phosphate
Step 4 of 4: ADP-L-glycero-D-manno-heptose-6-epimerase, gene hldD (BMA10247_0208), UniProt A3MHP7, EC 5.1.3.20
  ADP-D-glycero-beta-D-manno-heptose = ADP-L-glycero-beta-D-manno-heptose [RHEA:17577]
  Cofactors: NADP(+)
  Evidence for the pathway: by sequence model
